Glyceraldehyde-3-phosphate dehydrogenase 3 (TDH3, YGR192C, UniProt P00359); also called GAPDH 3

Organism: Saccharomyces cerevisiae S288C
EC: 1.2.1.12
Location: Cytoplasm
General function: Involved in oxidoreductase activity, acting on the aldehyde or oxo group of donors, NAD or NADP as acceptor
Specific function: D-glyceraldehyde 3-phosphate + phosphate + NAD(+) = 3-phospho-D-glyceroyl phosphate + NADH

Reactions
NAD + D-Glyceraldehyde 3-phosphate + phosphate <=> NADH + 3-phospho-D-glyceroyl dihydrogen phosphate + hydron

Pathways
Ethanol fermentation (PW002448); Glycolysis / Gluconeogenesis (ec00010)

Metabolites
NAD; D-Glyceraldehyde 3-phosphate; NADH; Glyceric acid 1,3-biphosphate; NAD(+); 3-phospho-D-glyceroyl dihydrogen phosphate; hydron; phosphate

Gene Ontology
Function: NAD or NADH binding; oxidoreductase activity, acting on the aldehyde or oxo group of donors; oxidoreductase activity, acting on the aldehyde or oxo group of donors, NAD or NADP as acceptor; glyceraldehyde-3-phosphate dehydrogenase activity; catalytic activity; binding; nucleotide binding; oxidoreductase activity
Process: small molecule metabolic process; alcohol metabolic process; monosaccharide metabolic process; hexose metabolic process; glucose metabolic process; metabolic process; oxidation reduction

References
PMID 385592, PMID 7645350, PMID 9169869, PMID 17322287, PMID 7895733, PMID 7737086, PMID 11502169, PMID 14562106, PMID 15665377, PMID 17287358, PMID 17563356, PMID 18407956